Enzyme class EC 2.1.-.-: Transferases > Transferring one-carbon groups

Members:

- EC 2.1.1.-: Methyltransferases
- EC 2.1.2.-: Hydroxymethyl-, formyl- and related transferases
- EC 2.1.3.-: Carboxy- and carbamoyltransferases
- EC 2.1.4.-: Amidinotransferases
- EC 2.1.5.-: Methylenetransferases
